TRNA-queuosine biosynthesis in Salmonella enteritidis PT4 (strain P125109)

Class: tRNA modification

Member: S-adenosylmethionine:tRNA ribosyltransferase-isomerase, gene queA (SEN0387), UniProt B5QTF3, EC 2.4.99.17
  7-aminomethyl-7-carbaguanosine(34) in tRNA + S-adenosyl-L-methionine = epoxyqueuosine(34) in tRNA + adenine + L-methionine + 2 H(+) [RHEA:32155]
  Location: Cytoplasm
  Evidence for the pathway: by sequence model
Member: NADPH-dependent 7-cyano-7-deazaguanine reductase, gene queF (SEN2812), UniProt B5QWQ2, EC 1.7.1.13
  7-aminomethyl-7-carbaguanine + 2 NADP(+) = 7-cyano-7-carbaguanine + 2 NADPH + 3 H(+) [RHEA:13409]
  Location: Cytoplasm
  Function: Catalyzes the NADPH-dependent reduction of 7-cyano-7-deazaguanine (preQ0) to 7-aminomethyl-7-deazaguanine (preQ1).
  Evidence for the pathway: by sequence model
Member: Queuine tRNA-ribosyltransferase, gene tgt (SEN0388), UniProt B5QTF4, EC 2.4.2.29
  7-aminomethyl-7-carbaguanine + guanosine(34) in tRNA = 7-aminomethyl-7-carbaguanosine(34) in tRNA + guanine [RHEA:24104]
  Cofactors: Zn(2+)
  Function: Catalyzes the base-exchange of a guanine (G) residue with the queuine precursor 7-aminomethyl-7-deazaguanine (PreQ1) at position 34 (anticodon wobble position) in tRNAs with GU(N) anticodons (tRNA-Asp, -Asn, -His and -Tyr). Catalysis occurs through a double-displacement mechanism. The nucleophile active site attacks the C1' of nucleotide 34 to detach the guanine base from the RNA, forming a covalent enzyme-RNA intermediate. The proton acceptor active site deprotonates the incoming PreQ1, allowing a nucleophilic attack on the C1' of the ribose to form the product. After dissociation, two additional enzymatic reactions on the tRNA convert PreQ1 to queuine (Q), resulting in the hypermodified nucleoside queuosine (7-(((4,5-cis-dihydroxy-2-cyclopenten-1-yl)amino)methyl)-7-deazaguanosine).
  Evidence for the pathway: by sequence model
